Text mining of the figure suggests these Homo sapiens genes: ZDHHC3, B3GNT3, CTNNB1, EGF, EGFR
Text mining of the figure suggests these Mus musculus genes: Hk, Zdhhc3, B3gnt3, Ctnnb1, Egf, Egfr, tm

Caption: The roles of glycosylation and palmitoylation of PD-1/PD-L1. In T cells, PD-1 is glycosylated by FUT8, leading to its stable expression on the cell surface and causing a stronger interaction with glycosylated PD-L1. On the other hand, PD-L1 is glycosylated or degraded through different pathways. It can be glycosylated by STT3 in ER or by B3GNT3 in the Golgi apparatus. Glycosylation helps to maintain its stability by preventing GSK3β-dependent phosphorylation and downstream β-Trcp-mediated 26S proteasome degradation. In addition, PD-L1 palmitoylation catalyzed by ZDHHC3 stabilizes PD-L1 through blocking PD-L1 mono-ubiquitination, otherwise ubiquitinated PD-L1 will be sorted by endosomal sorting complexes required for transport (ESCRT) to the multivesicular body (MVB) for degradation. Glycosylation is affected by the branch glucose metabolism pathway HBP, which directly provides the glycosylation substrate (UDP)-GlcNAc. Palmitoylation is affected by the lipid synthesis which leads to palmitate acid storage.
Paper: Metabolic Modifications, Inflammation, and Cancer Immunotherapy. Sihao Zheng, et al. Front Oncol. 2021;11:703681. PMC8497755, F1
Pathway figure: Metabolic Modifications, Inflammation, and Cancer Immunotherapy
